A lipid-related gene of Arabidopsis thaliana (LIPID MAPS Proteome Database).

EC Number: 1.14.13.132
Catalytic Activity: Squalene + NADPH + O(2) = (3S)-2,3-epoxy-2,3- dihydrosqualene + NADP(+) + H(2)O.
Cofactor: Name=FAD; Xref=ChEBI:CHEBI:57692;
Function: Catalyzes the first oxygenation step in sterol biosynthesis and is suggested to be one of the rate-limiting enzymes in this pathway.
Pathway: Terpene metabolism; lanosterol biosynthesis; lanosterol from farnesyl diphosphate: step 2/3.
Similarity: Belongs to the squalene monooxygenase family. {ECO:0000305}.
Subcellular Location: Membrane {ECO:0000305}; Multi-pass membrane protein {ECO:0000305}.
Tissue Specificity: Expressed in seedlings, leaves, stems, inflorescences and siliques. {ECO:0000269 PubMed:17426032}.
KEGG pathways: Sesquiterpenoid and triterpenoid biosynthesis; Steroid biosynthesis
Reactome pathways: Activation of gene expression by SREBF (SREBP); Cholesterol biosynthesis
GO function: flavin adenine dinucleotide binding (IEA); squalene monooxygenase activity (IEA)
GO component: integral component of membrane (IEA)
Domains: Aromatic-ring hydroxylase-like; FAD dependent oxidoreductase; Squalene_epoxidase

This is SQE6, Squalene monooxygenase 6 (Arabidopsis thaliana).